Organism: Mus musculus
Source: PhosphoSitePlus kinase-substrate dataset
Notation: residue and position, then seven residues on each side, with modifiable residues in lower case

Substrates (1):
- Ensa (endosulfine alpha): S67 KGQkyFDsGDyNMAK in Endosulfine (in vivo)

Kinase: Mastl (microtubule associated serine/threonine kinase-like)
